Organism: Homo sapiens
Category: Drug Action

## Compounds and other labels in the diagram
Ethosuximide

Pathway: Ethosuximide Drug Metabolism Action Pathway (PW144709)